EC 3.4.24.16: neurolysin (BRENDA) (part 4 of 6)
Reaction: Preferential cleavage in neurotensin: Pro10-/-Tyr

kcat:
- turnover-numbers for the reaction with angiotensin I analogs; Rattus norvegicus [Rodd 1995]
- 0.00123 s-1 for (o-aminobenzoyl)-NKPARPQ-(N-(2,4-dinitrophenyl)ethylenediamine) (pH 8.0, 37°C, hydrolysis of R-R bond); Sus scrofa [Oliveira 2001a]
- 0.00124 s-1 for (o-aminobenzoyl)-NKPRRAQ-(N-(2,4-dinitrophenyl)ethylenediamine) (pH 8.0, 37°C, hydrolysis of R-R bond); Sus scrofa [Oliveira 2001a]
- 0.00497 s-1 for (o-aminobenzoyl)-AKPRRPQ-(N-(2,4-dinitrophenyl)ethylenediamine) (pH 8.0, 37°C, hydrolysis of R-R bond); Sus scrofa [Oliveira 2001a]
- 0.00576 s-1 for (o-aminobenzoyl)-NKARRPQ-(N-(2,4-dinitrophenyl)ethylenediamine) (pH 8.0, 37°C, hydrolysis of R-R bond); Sus scrofa [Oliveira 2001a]
- 0.006 s-1 for 2-aminobenzoyl-GFSPFRQ-(N-2,4-dinitrophenyl)ethylenediamine (pH 7.4, 37°C, recombinant GST-tagged mutant Y606A); Rattus norvegicus [Machado 2007]
- 0.00697 s-1 for (o-aminobenzoyl)-NAPRRPQ-(N-(2,4-dinitrophenyl)ethylenediamine) (pH 8.0, 37°C, hydrolysis of R-R bond); Sus scrofa [Oliveira 2001a]
- 0.01 s-1 for (o-aminobenzoyl)-EFSPFRQ-(N-(2,4-dinitrophenyl)ethylenediamine) (pH 7.4, 37°C, cleavage of F-S bond); Sus scrofa [Oliveira 2001b]
- 0.01 s-1 for Abz-GFSIFRQEDDnp (pH 7.4, 37°C, recombinant GST-tagged mutant Y606F); Rattus norvegicus [Machado 2007]
- 0.014 s-1 for (o-aminobenzoyl)-NKPRAPQ-(N-(2,4-dinitrophenyl)ethylenediamine) (pH 8.0, 37°C, hydrolysis of R-R bond); Sus scrofa [Oliveira 2001a]
- 0.02 s-1 for (o-aminobenzoyl)-DFSPFRQ-(N-(2,4-dinitrophenyl)ethylenediamine) (pH 7.4, 37°C, cleavage of F-S bond); Sus scrofa [Oliveira 2001b]
- 0.02 s-1 for (o-aminobenzoyl)-RFSPFRQ-(N-(2,4-dinitrophenyl)ethylenediamine) (pH 7.4, 37°C, cleavage of F-S bond); Sus scrofa [Oliveira 2001b]
- 0.03 s-1 for (o-aminobenzoyl)-FFSPFRQ-(N-(2,4-dinitrophenyl)ethylenediamine) (pH 7.4, 37°C, cleavage of F-S bond); Sus scrofa [Oliveira 2001b]
- 0.03 s-1 for (o-aminobenzoyl)-GFSPDRQ-(N-(2,4-dinitrophenyl)ethylenediamine) (pH 7.4, 37°C, cleavage of F-S bond); Sus scrofa [Oliveira 2001b]
- 0.04 s-1 for Abz-GFSIFRQEDDnp (pH 7.4, 37°C, recombinant GST-tagged mutant G608A); Rattus norvegicus [Machado 2007]
- 0.05 s-1 for (o-aminobenzoyl)-IFSPFRQ-(N-(2,4-dinitrophenyl)ethylenediamine) (pH 7.4, 37°C, cleavage of F-S bond); Sus scrofa [Oliveira 2001b]
- 0.05 s-1 for Abz-GFSHFRQEDDnp (pH 7.4, 37°C, recombinant GST-tagged mutant Y606A); Rattus norvegicus [Machado 2007]
- 0.06 s-1 for Abz-GFSSFRQEDDnp (pH 7.4, 37°C, recombinant GST-tagged mutant Y606A); Rattus norvegicus [Machado 2007]
- 0.07 s-1 for (o-aminobenzoyl)-GFEPFRQ-(N-(2,4-dinitrophenyl)ethylenediamine) (pH 7.4, 37°C); Sus scrofa [Oliveira 2001b]
- 0.08 s-1 for (o-aminobenzoyl)-EFSPFRQ-(N-(2,4-dinitrophenyl)ethylenediamine) (pH 7.4, 37°C, cleavage of P-F bond); Sus scrofa [Oliveira 2001b]
- 0.09 s-1 for Abz-GFSFFRQEDDnp (pH 7.4, 37°C, recombinant GST-tagged mutant Y606A); Rattus norvegicus [Machado 2007]
- 0.1 s-1 for (o-aminobenzoyl)-AFSPFRQ-(N-(2,4-dinitrophenyl)ethylenediamine) (pH 7.4, 37°C, cleavage of F-S bond); Sus scrofa [Oliveira 2001b]
- 0.1 s-1 for (o-aminobenzoyl)-GGFLRRIQ-(N-(2,4-dinitrophenyl)ethylenediamine) (pH 7.4. 37°C, cleavage of the R-I bond); Sus scrofa [Oliveira 2002]
- 0.1 s-1 for 2-aminobenzoyl-GFSPFRQ-(N-2,4-dinitrophenyl)ethylenediamine (pH 7.4, 37°C, recombinant GST-tagged mutant Y606F); Rattus norvegicus [Machado 2007]
- 0.1 s-1 for Abz-GFSEFRQEDDnp (pH 7.4, 37°C, recombinant GST-tagged mutant Y606A); Rattus norvegicus [Machado 2007]
- 0.1 s-1 for Abz-GFSLFRQEDDnp (pH 7.4, 37°C, recombinant GST-tagged mutant Y606A); Rattus norvegicus [Machado 2007]
- 0.12 s-1 for (o-aminobenzoyl)-DFSPFRQ-(N-(2,4-dinitrophenyl)ethylenediamine) (pH 7.4, 37°C, cleavage of P-F bond); Sus scrofa [Oliveira 2001b]
- 0.12 s-1 for (o-aminobenzoyl)-QFSPFRQ-(N-(2,4-dinitrophenyl)ethylenediamine) (pH 7.4, 37°C, cleavage of F-S bond); Sus scrofa [Oliveira 2001b]
- 0.12 s-1 for (o-aminobenzoyl)-SFSPFRQ-(N-(2,4-dinitrophenyl)ethylenediamine) (pH 7.4, 37°C, cleavage of F-S bond); Sus scrofa [Oliveira 2001b]
- 0.13 s-1 for (o-aminobenzoyl)-LFSPFRQ-(N-(2,4-dinitrophenyl)ethylenediamine) (pH 7.4, 37°C, cleavage of F-S bond); Sus scrofa [Oliveira 2001b]
- 0.14 s-1 for (o-aminobenzoyl)-GFSPERQ-(N-(2,4-dinitrophenyl)ethylenediamine) (pH 7.4, 37°C, cleavage of F-S bond); Sus scrofa [Oliveira 2001b]
- 0.15 s-1 for (o-aminobenzoyl)-GFSPPRQ-(N-(2,4-dinitrophenyl)ethylenediamine) (pH 7.4, 37°C, cleavage of P-X bond); Sus scrofa [Oliveira 2001b]
- 0.16 s-1 for (o-aminobenzoyl)-NFSPFRQ-(N-(2,4-dinitrophenyl)ethylenediamine) (pH 7.4, 37°C, cleavage of F-S bond); Sus scrofa [Oliveira 2001b]
- 0.19 s-1 for (o-aminobenzoyl)-GFSEFRQ-(N-(2,4-dinitrophenyl)ethylenediamine) (pH 7.4, 37°C); Sus scrofa [Oliveira 2001b]
- 0.19 s-1 for (o-aminobenzoyl)-GFSPHRQ-(N-(2,4-dinitrophenyl)ethylenediamine) (pH 7.4, 37°C, cleavage of P-X bond); Sus scrofa [Oliveira 2001b]
- 0.2 s-1 for (o-aminobenzoyl)-GFDPFRQ-(N-(2,4-dinitrophenyl)ethylenediamine) (pH 7.4, 37°C); Sus scrofa [Oliveira 2001b]
- 0.2 s-1 for (o-aminobenzoyl)-GGFLRRFQ-(N-(2,4-dinitrophenyl)ethylenediamine) (pH 7.4. 37°C, cleavage of the R-R bond); Sus scrofa [Oliveira 2002]
- 0.2 s-1 for (o-aminobenzoyl)-GGFLRRLQ-(N-(2,4-dinitrophenyl)ethylenediamine) (pH 7.4. 37°C, cleavage of the R-R bond); Sus scrofa [Oliveira 2002]
- 0.2 s-1 for (o-aminobenzoyl)-GGFLRRYQ-(N-(2,4-dinitrophenyl)ethylenediamine) (pH 7.4. 37°C, cleavage of the R-Y bond); Sus scrofa [Oliveira 2002]
- 0.2 s-1 for Abz-GFSAFRQEDDnp (pH 7.4, 37°C, recombinant GST-tagged mutant G608A); Rattus norvegicus [Machado 2007]
- 0.2 s-1 for Abz-GFSHFRQEDDnp (pH 7.4, 37°C, recombinant GST-tagged mutant Y606F); Rattus norvegicus [Machado 2007]
- 0.2 s-1 for Abz-GFSIFRQEDDnp (pH 7.4, 37°C, recombinant GST-tagged wild-type enzyme); Rattus norvegicus [Machado 2007]
- 0.2 s-1 for Abz-GFSSFRQEDDnp (pH 7.4, 37°C, recombinant GST-tagged mutant Y606F); Rattus norvegicus [Machado 2007]
- 0.22 s-1 for (o-aminobenzoyl)-GFSIFRQ-(N-(2,4-dinitrophenyl)ethylenediamine) (pH 7.4, 37°C); Sus scrofa [Oliveira 2001b]
- 0.23 s-1 for (o-aminobenzoyl)-FFSPFRQ-(N-(2,4-dinitrophenyl)ethylenediamine) (pH 7.4, 37°C, cleavage of P-F bond); Sus scrofa [Oliveira 2001b]
- 0.24 s-1 for (o-aminobenzoyl)-GFLPFRQ-(N-(2,4-dinitrophenyl)ethylenediamine) (pH 7.4, 37°C); Sus scrofa [Oliveira 2001b]
- 0.24 s-1 for (o-aminobenzoyl)-GFSPDRQ-(N-(2,4-dinitrophenyl)ethylenediamine) (pH 7.4, 37°C, cleavage of P-X bond); Sus scrofa [Oliveira 2001b]
- 0.27 s-1 for (o-aminobenzoyl)-AFSPFRQ-(N-(2,4-dinitrophenyl)ethylenediamine) (pH 7.4, 37°C, cleavage of P-F bond); Sus scrofa [Oliveira 2001b]
- 0.27 s-1 for (o-aminobenzoyl)-GFIPFRQ-(N-(2,4-dinitrophenyl)ethylenediamine) (pH 7.4, 37°C); Sus scrofa [Oliveira 2001b]
- 0.27 s-1 for (o-aminobenzoyl)-RFSPFRQ-(N-(2,4-dinitrophenyl)ethylenediamine) (pH 7.4, 37°C, cleavage of P-F bond); Sus scrofa [Oliveira 2001b]
- 0.29 s-1 for (o-aminobenzoyl)-GFSPFEQ-(N-(2,4-dinitrophenyl)ethylenediamine) (pH 7.4, 37°C, cleavage of P-F bond); Sus scrofa [Oliveira 2001b]
- 0.3 s-1 for (o-aminobenzoyl)-GGFLRRFQ-(N-(2,4-dinitrophenyl)ethylenediamine) (pH 7.4. 37°C, cleavage of the R-F bond); Sus scrofa [Oliveira 2002]
- 0.3 s-1 for (o-aminobenzoyl)-GGFLRRNQ-(N-(2,4-dinitrophenyl)ethylenediamine) (pH 7.4. 37°C, cleavage of the R-N bond); Sus scrofa [Oliveira 2002]
- 0.3 s-1 for (o-aminobenzoyl)-GGFLRRYQ-(N-(2,4-dinitrophenyl)ethylenediamine) (pH 7.4. 37°C, cleavage of the R-R bond); Sus scrofa [Oliveira 2002]
- 0.3 s-1 for 2-aminobenzoyl-GFSPFRQ-(N-2,4-dinitrophenyl)ethylenediamine (pH 7.4, 37°C, recombinant GST-tagged wild-type enzyme); Rattus norvegicus [Machado 2007]
- 0.3 s-1 for Abz-GFSWFRQEDDnp (pH 7.4, 37°C, recombinant GST-tagged wild-type enzyme); Rattus norvegicus [Machado 2007]
- 0.3 s-1 for Abz-GFSyFRQEDDnp (pH 7.4, 37°C, recombinant GST-tagged mutant Y606A); Rattus norvegicus [Machado 2007]
- 0.31 s-1 for (o-aminobenzoyl)-GFSPFRQ-(N-(2,4-dinitrophenyl)ethylenediamine) (pH 7.4, 37°C); Sus scrofa [Oliveira 2001b]
- 0.31 s-1 for (o-aminobenzoyl)-GFSPFRQ-(N-(2,4-dinitrophenyl)ethylenediamine) (pH 7.4, 37°C, cleavage of P-F bond); Sus scrofa [Oliveira 2001b]
- 0.31 s-1 for (o-aminobenzoyl)-GFSPFRQ-(N-(2,4-dinitrophenyl)ethylenediamine) (pH 7.4, 37°C, cleavage of P-X bond); Sus scrofa [Oliveira 2001b]
- 0.31 s-1 for (o-aminobenzoyl)-GFSRFRQ-(N-(2,4-dinitrophenyl)ethylenediamine) (pH 7.4, 37°C); Sus scrofa [Oliveira 2001b]
- 0.34 s-1 for (o-aminobenzoyl)-GDSPFRQ-(N-(2,4-dinitrophenyl)ethylenediamine) (pH 7.4, 37°C); Sus scrofa [Oliveira 2001b]
- 0.35 s-1 for (o-aminobenzoyl)-LFSPFRQ-(N-(2,4-dinitrophenyl)ethylenediamine) (pH 7.4, 37°C, cleavage of P-F bond); Sus scrofa [Oliveira 2001b]
- 0.39 s-1 for (o-aminobenzoyl)-GFQPFRQ-(N-(2,4-dinitrophenyl)ethylenediamine) (pH 7.4, 37°C); Sus scrofa [Oliveira 2001b]
- 0.39 s-1 for (o-aminobenzoyl)-QFSPFRQ-(N-(2,4-dinitrophenyl)ethylenediamine) (pH 7.4, 37°C, cleavage of P-F bond); Sus scrofa [Oliveira 2001b]
- 0.4 s-1 for (o-aminobenzoyl)-GFSPARQ-(N-(2,4-dinitrophenyl)ethylenediamine) (pH 7.4, 37°C, cleavage of P-X bond); Sus scrofa [Oliveira 2001b]
- 0.4 s-1 for (o-aminobenzoyl)-GFSPFFQ-(N-(2,4-dinitrophenyl)ethylenediamine) (pH 7.4, 37°C, cleavage of P-F bond); Sus scrofa [Oliveira 2001b]
- 0.4 s-1 for Abz-GFSRFRQEDDnp (pH 7.4, 37°C, recombinant GST-tagged mutant Y606A); Rattus norvegicus [Machado 2007]
- 0.42 s-1 for (o-aminobenzoyl)-GFSPRRQ-(N-(2,4-dinitrophenyl)ethylenediamine) (pH 7.4, 37°C, cleavage of P-X bond); Sus scrofa [Oliveira 2001b]
- 0.45 s-1 for (o-aminobenzoyl)-GFSPFRR-(N-(2,4-dinitrophenyl)ethylenediamine) (pH 7.4, 37°C); Sus scrofa [Oliveira 2001b]
- 0.45 s-1 for (o-aminobenzoyl)-IFSPFRQ-(N-(2,4-dinitrophenyl)ethylenediamine) (pH 7.4, 37°C, cleavage of P-F bond); Sus scrofa [Oliveira 2001b]
- 0.5 s-1 for (o-aminobenzoyl)-GGFLRRLQ-(N-(2,4-dinitrophenyl)ethylenediamine) (pH 7.4. 37°C, cleavage of the R-L bond); Sus scrofa [Oliveira 2002]
- 0.5 s-1 for Abz-GFSAFRQEDDnp (pH 7.4, 37°C, recombinant GST-tagged mutant Y606A); Rattus norvegicus [Machado 2007]
- 0.52 s-1 for (o-aminobenzoyl)-GFHPFRQ-(N-(2,4-dinitrophenyl)ethylenediamine) (pH 7.4, 37°C); Sus scrofa [Oliveira 2001b]
- 0.53 s-1 for (o-aminobenzoyl)-GFSPIRQ-(N-(2,4-dinitrophenyl)ethylenediamine) (pH 7.4, 37°C, cleavage of F-S bond); Sus scrofa [Oliveira 2001b]
- 0.55 s-1 for (o-aminobenzoyl)-GFSPLRQ-(N-(2,4-dinitrophenyl)ethylenediamine) (pH 7.4, 37°C, cleavage of P-X bond); Sus scrofa [Oliveira 2001b]
- 0.56 s-1 for (o-aminobenzoyl)-GFSPFQQ-(N-(2,4-dinitrophenyl)ethylenediamine) (pH 7.4, 37°C, cleavage of P-F bond); Sus scrofa [Oliveira 2001b]
- 0.6 s-1 for (o-aminobenzoyl)-GGFLRRHQ-(N-(2,4-dinitrophenyl)ethylenediamine) (pH 7.4. 37°C, cleavage of the R-H bond); Sus scrofa [Oliveira 2002]
- 0.6 s-1 for (o-aminobenzoyl)-GGFLRRNQ-(N-(2,4-dinitrophenyl)ethylenediamine) (pH 7.4. 37°C, cleavage of the R-R bond); Sus scrofa [Oliveira 2002]
- 0.6 s-1 for Abz-GFSQFRQEDDnp (pH 7.4, 37°C, recombinant GST-tagged mutant Y606F); Rattus norvegicus [Machado 2007]
- 0.61 s-1 for (o-aminobenzoyl)-GFSPFIQ-(N-(2,4-dinitrophenyl)ethylenediamine) (pH 7.4, 37°C, cleavage of P-F bond); Sus scrofa [Oliveira 2001b]
- 0.62 s-1 for (o-aminobenzoyl)-GFPPFRQ-(N-(2,4-dinitrophenyl)ethylenediamine) (pH 7.4, 37°C); Sus scrofa [Oliveira 2001b]
- 0.62 s-1 for (o-aminobenzoyl)-GFSPNRQ-(N-(2,4-dinitrophenyl)ethylenediamine) (pH 7.4, 37°C, cleavage of P-X bond); Sus scrofa [Oliveira 2001b]
- 0.64 s-1 for (o-aminobenzoyl)-GFNPFRQ-(N-(2,4-dinitrophenyl)ethylenediamine) (pH 7.4, 37°C); Sus scrofa [Oliveira 2001b]
- 0.64 s-1 for (o-aminobenzoyl)-GFSPFNQ-(N-(2,4-dinitrophenyl)ethylenediamine) (pH 7.4, 37°C, cleavage of P-F bond); Sus scrofa [Oliveira 2001b]
- 0.65 s-1 for (o-aminobenzoyl)-GFSPERQ-(N-(2,4-dinitrophenyl)ethylenediamine) (pH 7.4, 37°C, cleavage of P-X bond); Sus scrofa [Oliveira 2001b]
- 0.65 s-1 for (o-aminobenzoyl)-GFSPIRQ-(N-(2,4-dinitrophenyl)ethylenediamine) (pH 7.4, 37°C, cleavage of P-X bond); Sus scrofa [Oliveira 2001b]
- 0.67 s-1 for (o-aminobenzoyl)-GFSQFRQ-(N-(2,4-dinitrophenyl)ethylenediamine) (pH 7.4, 37°C); Sus scrofa [Oliveira 2001b]
- 0.7 s-1 for (o-aminobenzoyl)-GGFLRRIQ-(N-(2,4-dinitrophenyl)ethylenediamine) (pH 7.4. 37°C, cleavage of the R-R bond); Sus scrofa [Oliveira 2002]
- 0.7 s-1 for Abz-GFSEFRQEDDnp (pH 7.4, 37°C, recombinant GST-tagged wild-type enzyme); Rattus norvegicus [Machado 2007]
- 0.7 s-1 for Abz-GFSLFRQEDDnp (pH 7.4, 37°C, recombinant GST-tagged mutant Y606F); Rattus norvegicus [Machado 2007]
- 0.7 s-1 for Abz-GFSQFRQEDDnp (pH 7.4, 37°C, recombinant GST-tagged mutant Y606A); Rattus norvegicus [Machado 2007]
- 0.7 s-1 for Abz-GFSRFRQEDDnp (pH 7.4, 37°C, recombinant GST-tagged mutant G608A); Rattus norvegicus [Machado 2007]
- 0.73 s-1 for (o-aminobenzoyl)-GFSPFQQ-(N-(2,4-dinitrophenyl)ethylenediamine) (pH 7.4, 37°C, cleavage of F-S bond); Sus scrofa [Oliveira 2001b]
- 0.76 s-1 for (7-methoxy-coumarin-4-yl)acetyl-RPKPVE-Nva-WRK(2,4-dinitrophenyl)-NH2 (wild-type, 37°C); Rattus norvegicus [Kadonosono 2008]
- 0.77 s-1 for (o-aminobenzoyl)-SFSPFRQ-(N-(2,4-dinitrophenyl)ethylenediamine) (pH 7.4, 37°C, cleavage of P-F bond); Sus scrofa [Oliveira 2001b]
- 0.8 s-1 for (o-aminobenzoyl)-GFAPFRQ-(N-(2,4-dinitrophenyl)ethylenediamine) (pH 7.4, 37°C); Sus scrofa [Oliveira 2001b]
- 0.8 s-1 for Abz-GFSAFRQEDDnp (pH 7.4, 37°C, recombinant GST-tagged mutant Y606F); Rattus norvegicus [Machado 2007]
- 0.827 s-1 for Tyr-Gly-Gly-Phe-Leu-Arg; Rattus norvegicus [Rodd 1995]
- 0.83 s-1 for (o-aminobenzoyl)-GFSPFRP-(N-(2,4-dinitrophenyl)ethylenediamine) (pH 7.4, 37°C); Sus scrofa [Oliveira 2001b]
- 0.84 s-1 for (o-aminobenzoyl)-GESPFRQ-(N-(2,4-dinitrophenyl)ethylenediamine) (pH 7.4, 37°C); Sus scrofa [Oliveira 2001b]
- 0.88 s-1 for (o-aminobenzoyl)-GFSPFHQ-(N-(2,4-dinitrophenyl)ethylenediamine) (pH 7.4, 37°C, cleavage of P-F bond); Sus scrofa [Oliveira 2001b]
- 0.9 s-1 for Abz-GFSRFRQEDDnp (pH 7.4, 37°C, recombinant GST-tagged mutant Y606F); Rattus norvegicus [Machado 2007]
- 0.95 s-1 for (o-aminobenzoyl)-GHSPFRQ-(N-(2,4-dinitrophenyl)ethylenediamine) (pH 7.4, 37°C); Sus scrofa [Oliveira 2001b]
- 0.97 s-1 for (o-aminobenzoyl)-GFRPFRQ-(N-(2,4-dinitrophenyl)ethylenediamine) (pH 7.4, 37°C); Sus scrofa [Oliveira 2001b]
- 1 s-1 for (o-aminobenzoyl)-GGFLRRDQ-(N-(2,4-dinitrophenyl)ethylenediamine) (pH 7.4. 37°C, cleavage of the R-R bond); Sus scrofa [Oliveira 2002]
- 1 s-1 for (o-aminobenzoyl)-NFSPFRQ-(N-(2,4-dinitrophenyl)ethylenediamine) (pH 7.4, 37°C, cleavage of P-F bond); Sus scrofa [Oliveira 2001b]
- 1 s-1 for Abz-GFSWFRQEDDnp (pH 7.4, 37°C, recombinant GST-tagged mutant Y606A); Rattus norvegicus [Machado 2007]
- 1 s-1 for Abz-GFSyFRQEDDnp (pH 7.4, 37°C, recombinant GST-tagged wild-type enzyme); Rattus norvegicus [Machado 2007]
- 1.1 s-1 for (7-methoxy-coumarin-4-yl)acetyl-RPKPVE-Nva-WRK(2,4-dinitrophenyl)-NH2 (mutant Y610L, 37°C); Rattus norvegicus [Kadonosono 2008]
- 1.1 s-1 for (o-aminobenzoyl)-GFSPFNQ-(N-(2,4-dinitrophenyl)ethylenediamine) (pH 7.4, 37°C, cleavage of F-S bond); Sus scrofa [Oliveira 2001b]
- 1.1 s-1 for (o-aminobenzoyl)-GFSPFRE-(N-(2,4-dinitrophenyl)ethylenediamine) (pH 7.4, 37°C); Sus scrofa [Oliveira 2001b]
- 1.1 s-1 for (o-aminobenzoyl)-GFSPFSQ-(N-(2,4-dinitrophenyl)ethylenediamine) (pH 7.4, 37°C, cleavage of P-F bond); Sus scrofa [Oliveira 2001b]
- 1.1 s-1 for (o-aminobenzoyl)-GGFLRREQ-(N-(2,4-dinitrophenyl)ethylenediamine) (pH 7.4. 37°C, cleavage of the R-R bond); Sus scrofa [Oliveira 2002]
- 1.1 s-1 for Abz-GFSFFRQEDDnp (pH 7.4, 37°C, recombinant GST-tagged mutant Y606F); Rattus norvegicus [Machado 2007]
- 1.2 s-1 for (o-aminobenzoyl)-HFSPFRQ-(N-(2,4-dinitrophenyl)ethylenediamine) (pH 7.4, 37°C, cleavage of P-F bond); Sus scrofa [Oliveira 2001b]
- 1.2 s-1 for Abz-GFSEFRQEDDnp (pH 7.4, 37°C, recombinant GST-tagged mutant Y606F); Rattus norvegicus [Machado 2007]
- 1.28 s-1 for (o-aminobenzoyl)-GFFPFRQ-(N-(2,4-dinitrophenyl)ethylenediamine) (pH 7.4, 37°C); Sus scrofa [Oliveira 2001b]
- 1.3 s-1 for (o-aminobenzoyl)-GASPFRQ-(N-(2,4-dinitrophenyl)ethylenediamine) (pH 7.4, 37°C); Sus scrofa [Oliveira 2001b]
- 1.3 s-1 for (o-aminobenzoyl)-GFSPFAQ-(N-(2,4-dinitrophenyl)ethylenediamine) (pH 7.4, 37°C, cleavage of F-S bond); Sus scrofa [Oliveira 2001b]
- 1.3 s-1 for (o-aminobenzoyl)-GFSPFSQ-(N-(2,4-dinitrophenyl)ethylenediamine) (pH 7.4, 37°C, cleavage of F-S bond); Sus scrofa [Oliveira 2001b]
- 1.3 s-1 for (o-aminobenzoyl)-GFSPLRQ-(N-(2,4-dinitrophenyl)ethylenediamine) (pH 7.4, 37°C, cleavage of F-S bond); Sus scrofa [Oliveira 2001b]
- 1.3 s-1 for (o-aminobenzoyl)-GNSPFRQ-(N-(2,4-dinitrophenyl)ethylenediamine) (pH 7.4, 37°C); Sus scrofa [Oliveira 2001b]
- 1.3 s-1 for Abz-GFSyFRQEDDnp (pH 7.4, 37°C, recombinant GST-tagged mutant Y606F); Rattus norvegicus [Machado 2007]
- 1.35 s-1 for (o-aminobenzoyl)-ENKPRRPQ-(N-(2,4-dinitrophenyl)ethylenediamine) (pH 8.0, 37°C, hydrolysis of R-R bond); Sus scrofa [Oliveira 2001a]
- 1.4 s-1 for (o-aminobenzoyl)-GFSPFAQ-(N-(2,4-dinitrophenyl)ethylenediamine) (pH 7.4, 37°C, cleavage of P-F bond); Sus scrofa [Oliveira 2001b]
- 1.4 s-1 for (o-aminobenzoyl)-GFSPFFQ-(N-(2,4-dinitrophenyl)ethylenediamine) (pH 7.4, 37°C, cleavage of F-S bond); Sus scrofa [Oliveira 2001b]
- 1.4 s-1 for (o-aminobenzoyl)-GFSPFHQ-(N-(2,4-dinitrophenyl)ethylenediamine) (pH 7.4, 37°C, cleavage of F-S bond); Sus scrofa [Oliveira 2001b]
- 1.4 s-1 for (o-aminobenzoyl)-GFSPFPQ-(N-(2,4-dinitrophenyl)ethylenediamine) (pH 7.4, 37°C, cleavage of P-F bond); Sus scrofa [Oliveira 2001b]
- 1.4 s-1 for (o-aminobenzoyl)-GGFLRRVQ-(N-(2,4-dinitrophenyl)ethylenediamine) (pH 7.4. 37°C, cleavage of the R-R bond); Sus scrofa [Oliveira 2002]
- 1.5 s-1 for (o-aminobenzoyl)-GFSPSRQ-(N-(2,4-dinitrophenyl)ethylenediamine) (pH 7.4, 37°C, cleavage of P-X bond); Sus scrofa [Oliveira 2001b]
- 1.5 s-1 for Abz-GFSWFRQEDDnp (pH 7.4, 37°C, recombinant GST-tagged mutant Y606F); Rattus norvegicus [Machado 2007]
- 1.5 s-1 for Tyr-Gly-Gly-Phe-Leu-Arg-Arg-Ile-Arg; Rattus norvegicus [Rodd 1995]
- 1.6 s-1 for (o-aminobenzoyl)-GFSPFEQ-(N-(2,4-dinitrophenyl)ethylenediamine) (pH 7.4, 37°C, cleavage of F-S bond); Sus scrofa [Oliveira 2001b]
- 1.6 s-1 for (o-aminobenzoyl)-GGFLRRHQ-(N-(2,4-dinitrophenyl)ethylenediamine) (pH 7.4. 37°C, cleavage of the R-R bond); Sus scrofa [Oliveira 2002]
- 1.77 s-1 for (o-aminobenzoyl)-GGFLPRRPQ-(N-(2,4-dinitrophenyl)ethylenediamine) (pH 8.0, 37°C, hydrolysis of R-R bond); Sus scrofa [Oliveira 2001a]
- 1.8 s-1 for (o-aminobenzoyl)-GFSPFDQ-(N-(2,4-dinitrophenyl)ethylenediamine) (pH 7.4, 37°C, cleavage of F-S bond); Sus scrofa [Oliveira 2001b]
- 1.8 s-1 for (o-aminobenzoyl)-GFSPFRF-(N-(2,4-dinitrophenyl)ethylenediamine) (pH 7.4, 37°C); Sus scrofa [Oliveira 2001b]
- 1.8 s-1 for (o-aminobenzoyl)-GGFLRRPQ-(N-(2,4-dinitrophenyl)ethylenediamine) (pH 7.4. 37°C, cleavage of the R-R bond); Sus scrofa [Oliveira 2002]
- 1.9 s-1 for (7-methoxy-coumarin-4-yl)acetyl-RPKPYA-Nva-WMK(2,4-dinitrophenyl)-NH2 (mutant Y610L, 37°C); Rattus norvegicus [Kadonosono 2008]
- 1.9 s-1 for (o-aminobenzoyl)-GFSPFRI-(N-(2,4-dinitrophenyl)ethylenediamine) (pH 7.4, 37°C); Sus scrofa [Oliveira 2001b]
- 1.9 s-1 for (o-aminobenzoyl)-GFSPFRN-(N-(2,4-dinitrophenyl)ethylenediamine) (pH 7.4, 37°C); Sus scrofa [Oliveira 2001b]
- 1.9 s-1 for (o-aminobenzoyl)-GQSPFRQ-(N-(2,4-dinitrophenyl)ethylenediamine) (pH 7.4, 37°C); Sus scrofa [Oliveira 2001b]
- 1.94 s-1 for Tyr-Gly-Gly-Phe-Leu-Arg-Arg; Rattus norvegicus [Rodd 1995]
- 11.9 s-1 for (7-methoxycoumarin-4-yl)acetyl-Gly-Gly-Phe-Ile-Arg-Arg-Ala-Lys-dinitrophenyl; Rattus norvegicus [Serizawa 1995]
- 2 s-1 for (o-aminobenzoyl)-GGFLRRV-(N-(2,4-dinitrophenyl)ethylenediamine) (pH 7.4. 37°C, cleavage of the R-R bond); Sus scrofa [Oliveira 2002]
- 2 s-1 for (o-aminobenzoyl)-GSSPFRQ-(N-(2,4-dinitrophenyl)ethylenediamine) (pH 7.4, 37°C); Sus scrofa [Oliveira 2001b]
- 2.1 s-1 for (7-methoxy-coumarin-4-yl)acetyl-RPKPYA-Nva-WMK(2,4-dinitrophenyl)-NH2 (wild-type, 37°C); Rattus norvegicus [Kadonosono 2008]
- 2.1 s-1 for (7-methoxycoumarin-4-yl)acetyl-Gly-Gly-Phe-Leu-Arg-Arg-Ala-Lys-dinitrophenyl; Rattus norvegicus [Serizawa 1995]
- 2.1 s-1 for (o-aminobenzoyl)-GFSPFRS-(N-(2,4-dinitrophenyl)ethylenediamine) (pH 7.4, 37°C); Sus scrofa [Oliveira 2001b]
- 2.2 s-1 for (o-aminobenzoyl)-GPSPFRQ-(N-(2,4-dinitrophenyl)ethylenediamine) (pH 7.4, 37°C); Sus scrofa [Oliveira 2001b]
- 2.4 s-1 for Abz-GFSLFRQEDDnp (pH 7.4, 37°C, recombinant GST-tagged mutant G608A); Rattus norvegicus [Machado 2007]
- 2.4 s-1 for Abz-GFSSFRQEDDnp (pH 7.4, 37°C, recombinant GST-tagged mutant G608A); Rattus norvegicus [Machado 2007]
- 2.4 s-1 for Abz-GFSWFRQEDDnp (pH 7.4, 37°C, recombinant GST-tagged mutant G608A); Rattus norvegicus [Machado 2007]
- 2.5 s-1 for (o-aminobenzoyl)-GFSDFRQ-(N-(2,4-dinitrophenyl)ethylenediamine) (pH 7.4, 37°C); Sus scrofa [Oliveira 2001b]
- 2.5 s-1 for Abz-GFSHFRQEDDnp (pH 7.4, 37°C, recombinant GST-tagged wild-type enzyme); Rattus norvegicus [Machado 2007]
- 2.52 s-1 for Tyr-Gly-Gly-Phe-Leu-Arg-Arg-Ile; Rattus norvegicus [Rodd 1995]
- 2.6 s-1 for (o-aminobenzoyl)-GFSAFRQ-(N-(2,4-dinitrophenyl)ethylenediamine) (pH 7.4, 37°C); Sus scrofa [Oliveira 2001b]
- 2.6 s-1 for (o-aminobenzoyl)-GFSPQRQ-(N-(2,4-dinitrophenyl)ethylenediamine) (pH 7.4, 37°C, cleavage of P-X bond); Sus scrofa [Oliveira 2001b]
- 2.6 s-1 for (o-aminobenzoyl)-GISPFRQ-(N-(2,4-dinitrophenyl)ethylenediamine) (pH 7.4, 37°C); Sus scrofa [Oliveira 2001b]
- 2.6 s-1 for Abz-GFSAFRQEDDnp (pH 7.4, 37°C, recombinant GST-tagged wild-type enzyme); Rattus norvegicus [Machado 2007]
- 2.63 s-1 for (o-aminobenzoyl)-KPRRPQ-(N-(2,4-dinitrophenyl)ethylenediamine) (pH 8.0, 37°C, hydrolysis of R-R bond); Sus scrofa [Oliveira 2001a]
- 2.8 s-1 for neurotensin (recombinant mutant R470E/T499R, pH 7.5, 37°C); Rattus norvegicus [Lim 2007]
- 2.94 s-1 for (o-aminobenzoyl)-GGFLPRRPQ-(N-(2,4-dinitrophenyl)ethylenediamine) (pH 8.0, 37°C, hydrolysis of R-R bond); Sus scrofa [Oliveira 2001a]
- 3 s-1 for (o-aminobenzoyl)-GFSPFRA-(N-(2,4-dinitrophenyl)ethylenediamine) (pH 7.4, 37°C); Sus scrofa [Oliveira 2001b]
- 3-6 s-1 for (o-aminobenzoyl)-KPRRPQ-(N-(2,4-dinitrophenyl)ethylenediamine) (pH 8.0, 37°C, hydrolysis of R-R bond); Sus scrofa [Oliveira 2001a]
- 3.2 s-1 for (o-aminobenzoyl)-GGFLRRAQ-(N-(2,4-dinitrophenyl)ethylenediamine) (pH 7.4. 37°C, cleavage of the R-R bond); Sus scrofa [Oliveira 2002]
- 3.3 s-1 for (o-aminobenzoyl)-GGFLRRRQ-(N-(2,4-dinitrophenyl)ethylenediamine) (pH 7.4. 37°C, cleavage of the R-R bond); Sus scrofa [Oliveira 2002]
- 3.3 s-1 for Abz-GFSRFRQEDDnp (pH 7.4, 37°C, recombinant GST-tagged mutant G608A); Rattus norvegicus [Machado 2007]
- 3.4 s-1 for (o-aminobenzoyl)-GFSFFRQ-(N-(2,4-dinitrophenyl)ethylenediamine) (pH 7.4, 37°C); Sus scrofa [Oliveira 2001b]
- 3.4 s-1 for Abz-GFSFFRQEDDnp (pH 7.4, 37°C, recombinant GST-tagged wild-type enzyme); Rattus norvegicus [Machado 2007]
- 3.5 s-1 for (o-aminobenzoyl)-GFSLFRQ-(N-(2,4-dinitrophenyl)ethylenediamine) (pH 7.4, 37°C); Sus scrofa [Oliveira 2001b]
- 3.5 s-1 for Abz-GFSLFRQEDDnp (pH 7.4, 37°C, recombinant GST-tagged wild-type enzyme); Rattus norvegicus [Machado 2007]
- 3.6 s-1 for (o-aminobenzoyl)-GFSXFRQ-(N-(2,4-dinitrophenyl)ethylenediamine) (pH 7.4, 37°C); Sus scrofa [Oliveira 2001b]
- 3.6 s-1 for Abz-GFSQFRQEDDnp (pH 7.4, 37°C, recombinant GST-tagged wild-type enzyme); Rattus norvegicus [Machado 2007]
- 3.8 s-1 for (o-aminobenzoyl)-LYENKPRRPQ-(N-(2,4-dinitrophenyl)ethylenediamine) (pH 8.0, 37°C, hydrolysis of R-R bond); Sus scrofa [Oliveira 2001a]
- 4.1 s-1 for Abz-GFSyFRQEDDnp (pH 7.4, 37°C, recombinant GST-tagged mutant G608A); Rattus norvegicus [Machado 2007]
- 4.8 s-1 for (o-aminobenzoyl)-GFSHFRQ-(N-(2,4-dinitrophenyl)ethylenediamine) (pH 7.4, 37°C); Sus scrofa [Oliveira 2001b]
- 4.8 s-1 for Abz-GFSRFRQEDDnp (pH 7.4, 37°C, recombinant GST-tagged wild-type enzyme); Rattus norvegicus [Machado 2007]
- 4.9 s-1 for Abz-GFSFFRQEDDnp (pH 7.4, 37°C, recombinant GST-tagged mutant G608A); Rattus norvegicus [Machado 2007]
- 5 s-1 for neurotensin (recombinant wild-type enzyme, pH 7.5, 37°C); Rattus norvegicus [Lim 2007]
- 5.4 s-1 for (o-aminobenzoyl)-GRSPFRQ-(N-(2,4-dinitrophenyl)ethylenediamine) (pH 7.4, 37°C); Sus scrofa [Oliveira 2001b]
- 5.9 s-1 for (o-aminobenzoyl)-GFSPFLQ-(N-(2,4-dinitrophenyl)ethylenediamine) (pH 7.4, 37°C, cleavage of P-F bond); Sus scrofa [Oliveira 2001b]
- 5.9 s-1 for Abz-GFSQFRQEDDnp (pH 7.4, 37°C, recombinant GST-tagged mutant G608A); Rattus norvegicus [Machado 2007]
- 6.08 s-1 for (o-aminobenzoyl)-GESPFRQ-(N-(2,4-dinitrophenyl)ethylenediamine) (pH 7.4, 37°C); Sus scrofa [Oliveira 2001b]
- 6.08 s-1 for (o-aminobenzoyl)-GFFPFRQ-(N-(2,4-dinitrophenyl)ethylenediamine) (pH 7.4, 37°C); Sus scrofa [Oliveira 2001b]
- 6.08 s-1 for (o-aminobenzoyl)-GFHPFRQ-(N-(2,4-dinitrophenyl)ethylenediamine) (pH 7.4, 37°C); Sus scrofa [Oliveira 2001b]
- 6.08 s-1 for (o-aminobenzoyl)-GFNPFRQ-(N-(2,4-dinitrophenyl)ethylenediamine) (pH 7.4, 37°C); Sus scrofa [Oliveira 2001b]
- 6.08 s-1 for (o-aminobenzoyl)-GFPPFRQ-(N-(2,4-dinitrophenyl)ethylenediamine) (pH 7.4, 37°C); Sus scrofa [Oliveira 2001b]
- 6.08 s-1 for (o-aminobenzoyl)-GFRPFRQ-(N-(2,4-dinitrophenyl)ethylenediamine) (pH 7.4, 37°C); Sus scrofa [Oliveira 2001b]
- 6.08 s-1 for (o-aminobenzoyl)-GFSPFHQ-(N-(2,4-dinitrophenyl)ethylenediamine) (pH 7.4, 37°C, cleavage of P-F bond); Sus scrofa [Oliveira 2001b]
- 6.08 s-1 for (o-aminobenzoyl)-GFSPFIQ-(N-(2,4-dinitrophenyl)ethylenediamine) (pH 7.4, 37°C, cleavage of P-F bond); Sus scrofa [Oliveira 2001b]
- 6.08 s-1 for (o-aminobenzoyl)-GFSPFNQ-(N-(2,4-dinitrophenyl)ethylenediamine) (pH 7.4, 37°C, cleavage of P-F bond); Sus scrofa [Oliveira 2001b]
- 6.08 s-1 for (o-aminobenzoyl)-GFSPFQQ-(N-(2,4-dinitrophenyl)ethylenediamine) (pH 7.4, 37°C, cleavage of F-S bond); Sus scrofa [Oliveira 2001b]
- 6.08 s-1 for (o-aminobenzoyl)-GFSPFQQ-(N-(2,4-dinitrophenyl)ethylenediamine) (pH 7.4, 37°C, cleavage of P-F bond); Sus scrofa [Oliveira 2001b]
- 6.08 s-1 for (o-aminobenzoyl)-GFSPFRP-(N-(2,4-dinitrophenyl)ethylenediamine) (pH 7.4, 37°C); Sus scrofa [Oliveira 2001b]
- 6.08 s-1 for (o-aminobenzoyl)-GFSPIRQ-(N-(2,4-dinitrophenyl)ethylenediamine) (pH 7.4, 37°C, cleavage of F-S bond); Sus scrofa [Oliveira 2001b]
- 6.08 s-1 for (o-aminobenzoyl)-GFSPNRQ-(N-(2,4-dinitrophenyl)ethylenediamine) (pH 7.4, 37°C, cleavage of P-X bond); Sus scrofa [Oliveira 2001b]
- 6.08 s-1 for (o-aminobenzoyl)-GFSQFRQ-(N-(2,4-dinitrophenyl)ethylenediamine) (pH 7.4, 37°C); Sus scrofa [Oliveira 2001b]
- 6.08 s-1 for (o-aminobenzoyl)-SFSPFRQ-(N-(2,4-dinitrophenyl)ethylenediamine) (pH 7.4, 37°C, cleavage of P-F bond); Sus scrofa [Oliveira 2001b]
- 6.2 s-1 for (o-aminobenzoyl)-GLSPFRQ-(N-(2,4-dinitrophenyl)ethylenediamine) (pH 7.4, 37°C); Sus scrofa [Oliveira 2001b]
- 6.3 s-1 for Abz-GFSHFRQEDDnp (pH 7.4, 37°C, recombinant GST-tagged mutant G608A); Rattus norvegicus [Machado 2007]
- 7 s-1 for (o-aminobenzoyl)-NKPRRPQ-(N-(2,4-dinitrophenyl)ethylenediamine) (pH 8.0, 37°C, hydrolysis of R-R bond); Sus scrofa [Oliveira 2001a]
- 7.4 s-1 for (o-aminobenzoyl)-GFSPFRL-(N-(2,4-dinitrophenyl)ethylenediamine) (pH 7.4, 37°C); Sus scrofa [Oliveira 2001b]
- 7.5 s-1 for (o-aminobenzoyl)-GFSSFRQ-(N-(2,4-dinitrophenyl)ethylenediamine) (pH 7.4, 37°C); Sus scrofa [Oliveira 2001b]
- 7.5 s-1 for Abz-GFSSFRQEDDnp (pH 7.4, 37°C, recombinant GST-tagged wild-type enzyme); Rattus norvegicus [Machado 2007]
- 8.8 s-1 for (o-aminobenzoyl)-GFSNFRQ-(N-(2,4-dinitrophenyl)ethylenediamine) (pH 7.4, 37°C); Sus scrofa [Oliveira 2001b]

Specific activity:
- quantitative determination of cleavage activity of neurolysin toward MMP-specific fluorescence-quenching peptides; Rattus norvegicus [Kadonosono 2007a]
- substrate specificity, and cell proliferation assay, overview; Mus musculus [Paschoalin 2007]
- 0.0088 µmol/min/mg (purified recombinant enzyme, substrate peptide RPPGFSPFRQ); Mus musculus [Paschoalin 2007]
- 0.0091 µmol/min/mg; Rattus norvegicus [Barelli 1993]
- 0.014 µmol/min/mg; Rattus norvegicus [Dahms 1992]
- 0.0198 µmol/min/mg; Sus scrofa [Vincent 1996a]
- 0.0226 µmol/min/mg; Rattus norvegicus [Checler 1986]
- 0.104 µmol/min/mg; Rattus norvegicus [Barelli 1988]
- 0.298 µmol/min/mg; Sus scrofa [Millican 1991]
- 6.9 µmol/min/mg; Rattus norvegicus [Rodd 1995]

References:
[Dahms 1992] Dahms, P.; Mentlein, R. Purification of the main somatostatin-degrading proteases from rat and pig brains, their action on other neuropeptides, and their identification as endopeptidases 24.15 and 24.16 (1992), Eur. J. Biochem., 208, 145-154.
[Checler 1986] Checler, F.; Vincent, J.P.; Kitabgi, P. Purification and characterization of a novel neurotensin-degrading peptidase from rat brain synaptic membranes (1986), J. Biol. Chem., 261, 11274-11281.
[Barelli 1988] Barelli, H.; Vincent, J.P.; Checler, F. Peripheral inactivation of neurotensin. Isolation and characterization of a metallopeptidase from rat ileum (1988), Eur. J. Biochem., 175, 481-489.
[Vincent 1996a] Vincent, B.; Vincent, J.P.; Checler, F. Purification and characterization of human endopeptidase 3.4.24.16. Comparison with the porcine counterpart indicates a unique cleavage site on neurotensin (1996), Brain Res., 709, 51-58.
[Rodd 1995] Rodd, D.; Hersh, L.B. Endopeptidase 24.16B. A new variant of endopeptidase 24.16 (1995), J. Biol. Chem., 270, 10056-10061.
[Millican 1991] Millican, P.E.; Kenny, A.J.; Turner, A.J. Purification and properties of a neurotensin-degrading endopeptidase from pig brain (1991), Biochem. J., 276, 583-591.
[Serizawa 1995] Serizawa, A.; Dando, P.M.; Barrett, A.J. Characterization of a mitochondrial metallopeptidase reveals neurolysin as a homologue of thimet oligopeptidase (1995), J. Biol. Chem., 276, 2092-2098.
[Barelli 1993] Barelli, H.; Vincent, J.P.; Checler, F. Rat kidney endopeptidase 24.16. Purification, physico-chemical characteristics and differential specificity towards opiates, tachykinins and neurotensin-related peptides (1993), Eur. J. Biochem., 211, 79-90.
[Oliveira 2001a] Oliveira, V.; Campos, M.; Hemerly, J.P.; Ferro, E.S.; Camargo, A.C.; Juliano, M.A.; Juliano, L. Selective neurotensin-derived internally quenched fluorogenic substrates for neurolysin (EC 3.4.24.16): comparison with thimet oligopeptidase (EC 3.4.24.15) and neprilysin (EC 3.4.24.11) (2001), Anal. Biochem., 292, 257-265.
[Oliveira 2001b] Oliveira, V.; Campos, M.; Melo, R.L.; Ferro, E.S.; Camargo, A.C.; Juliano, M.A.; Juliano, L. Substrate specificity characterization of recombinant metallo oligo-peptidases thimet oligopeptidase and neurolysin (2001), Biochemistry, 40, 4417-4425.
[Oliveira 2002] Oliveira, V.; Gatti, R.; Rioli, V.; Ferro, E.S.; Spisni, A.; Camargo, A.C.; Juliano, M.A.; Juliano, L. Temperature and salts effects on the peptidase activities of the recombinant metallooligopeptidases neurolysin and thimet oligopeptidase (2002), Eur. J. Biochem., 269, 4326-4334.
[Kadonosono 2007a] Kadonosono, T.; Kato, M.; Ueda, M. Metallopeptidase, neurolysin, as a novel molecular tool for analysis of properties of cancer-producing matrix metalloproteinases-2 and -9 (2007), Appl. Microbiol. Biotechnol., 75, 1285-1291.
[Machado 2007] Machado, M.F.; Rioli, V.; Dalio, F.M.; Castro, L.M.; Juliano, M.A.; Tersariol, I.L.; Ferro, E.S.; Juliano, L.; Oliveira, V. The role of Tyr605 and Ala607 of thimet oligopeptidase and Tyr606 and Gly608 of neurolysin in substrate hydrolysis and inhibitor binding (2007), Biochem. J., 404, 279-288.
[Lim 2007] Lim, E.J.; Sampath, S.; Coll-Rodriguez, J.; Schmidt, J.; Ray, K.; Rodgers, D.W. Swapping the substrate specificities of the neuropeptidases neurolysin and thimet oligopeptidase (2007), J. Biol. Chem., 282, 9722-9732.
[Paschoalin 2007] Paschoalin, T.; Carmona, A.K.; Rodrigues, E.G.; Oliveira, V.; Monteiro, H.P.; Juliano, M.A.; Juliano, L.; Travassos, L.R. Characterization of thimet oligopeptidase and neurolysin activities in B16F10-Nex2 tumor cells and their involvement in angiogenesis and tumor growth (2007), Mol. Cancer, 6, 44.
[Kadonosono 2008] Kadonosono, T.; Kato-Murai, M.; Ueda, M. Alteration of substrate specificity of rat neurolysin from matrix metalloproteinase-2/9-type to -3-type specificity by comprehensive mutation (2008), Protein Eng. Des. Sel., 21, 507-513.